Molecular pathways implicated in tooth agenesis: Wnt, TGFB/BMP, and EDA/EDAR/NFKB
Dissecting the Genetic Contribution of Tooth Agenesis. Antonio Fallea, et al. Int J Mol Sci. 2025 Nov;26(21). PMC12609137, F8

Molecular pathways implicated in tooth agenesis: Wnt, TGF-β/BMP, and EDA/EDAR/NF-κB. The figure illustrates three major signaling cascades involved in odontogenesis and disrupted in DA as result of mutations in the involved genes. In the Wnt pathway, WNT proteins (such as WNT10A and WNT10B) activate LRP6 and Frizzled receptors, stabilizing β-catenin and promoting transcription of odontogenic target genes, while regulators such as AXIN2 and antagonists like DKK1 and KREMEN1 modulate activity. The TGF-β/BMP pathway, mediated by ligands including BMP4 and TGF-β, signals through SMAD proteins to control transcription factors such as MSX1 and PAX9, with modulators like GREM2 and LTBP3 fine-tuning the process. The EDA/EDAR/NF-κB pathway is activated by EDA binding to EDAR and its adaptor proteins (EDARADD, TRAF6), leading to NF-κB nuclear translocation and regulation of tooth development genes. Together, these interconnected pathways orchestrate epithelial–mesenchymal signaling during tooth morphogenesis, and their disruption underlies both syndromic and non-syndromic forms of dental agenesis. This figure was generated using BioRender (https://BioRender.com) by Treccarichi, S. and adapted from a previous work [53]

Candidate Homo sapiens genes, from OCR of the figure and alias matching: LRP6, APC, CTNNB1, DKK1, ANTXR1, KREMEN1, GREM2, EDAR, EDA, LTBP3, MSX1, PAX9, EDARADD, TAB2, TRAF6
